# THO complex
Organism: Homo sapiens
Source: HGNC, mainclass

Members (7):
ALYREF, THOC1, THOC2, THOC3, THOC5, THOC6, THOC7